Target: RANBP10
Organism: Homo sapiens
Identifier: Q6VN20
Protein name: Ran-binding protein 10

Regulation collected from pathway and interaction resources:
- MET (Hepatocyte growth factor receptor) acts on RANBP10 [HPRD, PhosphoPoint, Wang; PMID 14684163]
- AR (Androgen receptor) regulates transcription of RANBP10 [HTRIdb; PMID 20610535]
- YY1 (Transcriptional repressor protein YY1) represses transcription of RANBP10 [HOCOMOCO, JASPAR, ORegAnno, DoRothEA confidence A; PMID 22951020]
- Binding partners, no direction known: CACHD1 [HPRD, SPIKE; PMID 12421765, 17145710]; CNTNAP4 [HPRD, SPIKE; PMID 12421765, 17145710]; IGSF1 [HPRD, SPIKE; PMID 12421765, 17145710]; MEGF10 [HPRD, SPIKE; PMID 12421765, 17145710]

Intercellular roles and location: intracellular